Automatic matches of the figure's words to Homo sapiens gene names (unchecked): MED15, ENO1, ACP1, DGAT1

Caption: The complex and multi-level regulatory mechanisms for the control of plant seed oil accumulation.(A) LEC1, LEC2, FUS3, and ABI3 are the major upstream transcriptional regulators that mediate embryo development, seed maturation, and metabolism. Together with HSI2/VAL1, AGL15, BBM, TT8, MYB89, they form a network that tightly controls the expression of WRI1. These upstream regulators also mutually regulate one another. The upstream regulators are affected by epigenetic factors, including CLF and PKL. WRI1 physically interacts with several transcription factors, such as BPMs, 14-3-3s, MED15, and TCP4, as well as post-translational modifiers, such as KIN10 kinase. WRI1 is subject to post-translational modifications, such as phosphorylation (circled P) and ubiquitination (Ub), that result in protein degradation. The targets of WRI1 include genes involved in the FA biosynthetic pathway and late glycolysis. The positive (arrows) and negative (T-bars) regulatory mechanisms, together with post-translational modifications, form a network that fine-tunes oil biosynthesis.(B) Other transcriptional regulators that participate in the regulation of plant oil biosynthesis by upregulating oil pathway genes. MYB96, DOF4, DOF11, TZF, WRKY10, WRKY43, DREB2C, and bZIP67 positively regulate FA accumulation in seeds. Other factors, including TT2, TTG1, GL2, MYB76, MYB118, and WRKY6, negatively affect seed oil accumulation. The crosstalk among the positive and negative regulatory modules enables balanced and fine-tuned responses to environmental and developmental signals during seed oil accumulation. The green arrows indicate positive regulation. The red T-bars represent negative regulation. Black lines indicate the formation of protein–protein interacting complexes. Genes in light blue shaded circles are downstream targets of the transcription factors.
Paper: Transcriptional regulation of oil biosynthesis in seed plants: Current understanding, applications, and perspectives. Yuzhou Yang, et al. Plant Commun. 2022 Sep 12;3(5):100328. PMC9482985, F2
Pathway figure: Transcriptional regulation of oil biosynthesis in seed plants: Current understanding, applications, and perspectives
